# glucokinase
EC 2.7.1.2
Class: Transferases > Transferring phosphorus-containing groups > Phosphotransferases with an alcohol group as acceptor
Systematic name: ATP:D-glucose 6-phosphotransferase
Also called: glucokinase (phosphorylating)

Reaction
- ATP + D-glucose = ADP + D-glucose 6-phosphate

Reactions in KEGG
- ATP + D-Glucose <=> ADP + D-Glucose 6-phosphate (R00299)
- ATP + beta-D-Glucose <=> ADP + beta-D-Glucose 6-phosphate (R01600)
- ATP + alpha-D-Glucose <=> ADP + alpha-D-Glucose 6-phosphate (R01786)

Substrates
- ATP; D-glucose

Products
- ADP; D-glucose 6-phosphate

Pathways
- Glycolysis / Gluconeogenesis (map00010)
- Galactose metabolism (map00052)
- Starch and sucrose metabolism (map00500)
- Amino sugar and nucleotide sugar metabolism (map00520)
- Streptomycin biosynthesis (map00521)
- Neomycin, kanamycin and gentamicin biosynthesis (map00524)
- Metabolic pathways (map01100)
- Biosynthesis of secondary metabolites (map01110)
- Microbial metabolism in diverse environments (map01120)

Comment
- A group of enzymes found in invertebrates and microorganisms that are highly specific for glucose.

Orthologs
- glucokinase (glk, K00845): E. coli glk
- glucokinase (GCK, K12407): human GCK
- glucokinase (glk, K25026)

History
- EC 2.7.1.2 created 1961

References
- Baumann P. Glucokinase of Dictyostelium discoideum. Biochemistry 8:5011-5 (1969) PMID:4312464
- BUEDING E and MACKINNON JA. Hexokinases of Schistosoma mansoni. J Biol Chem 215:495-506 (1955) PMID:13242546
- Porter EV et al. Purification and kinetic characterization of a specific glucokinase from Streptococcus mutans OMZ70 cells. Biochim Biophys Acta 709:178-86 (1982) PMID:7150605
